A compound

Properties:
- Formula: C20H34
- Exact mass: 274.2661
- Mol weight: 274.484

Reactions:
- this compound + 3 [Reduced NADPH---hemoprotein reductase] + 3 Oxygen <=> Delta14-Steroid + Formate + 3 [Oxidized NADPH---hemoprotein reductase] + 4 H2O (R12118, EC 1.14.14.154)
- this compound + [Reduced NADPH---hemoprotein reductase] + Oxygen <=> 14alpha-Hydroxymethylsteroid + [Oxidized NADPH---hemoprotein reductase] + H2O (R12119, EC 1.14.14.154)
- this compound + 6 Reduced ferredoxin + 6 H+ + 3 Oxygen <=> Delta14-Steroid + Formate + 6 Oxidized ferredoxin + 4 H2O (R12317, EC 1.14.15.36)
- this compound + 2 Reduced ferredoxin + 2 H+ + Oxygen <=> 14alpha-Hydroxymethylsteroid + 2 Oxidized ferredoxin + H2O (R12318, EC 1.14.15.36)

This compound is 14alpha-Methylsteroid.
KEGG compound C21918

Comment:
- Generic compound in reaction hierarchy

Cross-references:
- PubChem: 376218951
